Left side:
- (9Z,12Z)-octadecadienoyl-CoA [linoleoyl-CoA(4−)]: CHEBI:57383; formula C39H62N7O17P3S, charge -4; SMILES CCCCC/C=C\C/C=C\CCCCCCCC(=O)SCCNC(=O)CCNC(=O)[C@H](O)C(C)(C)COP(=O)([O-])OP(=O)([O-])OC[C@H]1O[C@@H](n2cnc3c(N)ncnc32)[C@H](O)[C@@H]1OP(=O)([O-])[O-]
- malonyl-CoA [malonyl-CoA(5−)]: CHEBI:57384; formula C24H33N7O19P3S, charge -5; SMILES CC(C)(COP(=O)([O-])OP(=O)([O-])OC[C@H]1O[C@@H](n2cnc3c(N)ncnc32)[C@H](O)[C@@H]1OP(=O)([O-])[O-])[C@@H](O)C(=O)NCCC(=O)NCCSC(=O)CC(=O)[O-]
- H(+) [hydron]: CHEBI:15378; formula H, charge 1; SMILES [H+]
Right side:
- (11Z,14Z)-3-oxoicosa-11,14-dienoyl-CoA [(11Z,14Z)-3-oxoicosa-11,14-dienoyl-CoA(4−)]: CHEBI:74012; formula C41H64N7O18P3S, charge -4; SMILES CCCCC/C=C\C/C=C\CCCCCCCC(=O)CC(=O)SCCNC(=O)CCNC(=O)[C@H](O)C(C)(C)COP(=O)([O-])OP(=O)([O-])OC[C@H]1O[C@@H](n2cnc3c(N)ncnc32)[C@H](O)[C@@H]1OP(=O)([O-])[O-]
- CO2 [carbon dioxide]: CHEBI:16526; formula CO2, charge 0; SMILES O=C=O
- CoA [coenzyme A(4−)]: CHEBI:57287; formula C21H32N7O16P3S, charge -4; SMILES CC(C)(COP(=O)([O-])OP(=O)([O-])OC[C@H]1O[C@@H](n2cnc3c(N)ncnc32)[C@H](O)[C@@H]1OP(=O)([O-])[O-])[C@@H](O)C(=O)NCCC(=O)NCCS
Reaction SMILES (left to right): CCCCC/C=C\C/C=C\CCCCCCCC(=O)SCCNC(=O)CCNC(=O)[C@H](O)C(C)(C)COP(=O)([O-])OP(=O)([O-])OC[C@H]1O[C@@H](N2C=NC3=C2N=CN=C3N)[C@H](O)[C@@H]1OP(=O)([O-])[O-].CC(C)(COP(=O)([O-])OP(=O)([O-])OC[C@H]1O[C@@H](N2C=NC3=C2N=CN=C3N)[C@H](O)[C@@H]1OP(=O)([O-])[O-])[C@@H](O)C(=O)NCCC(=O)NCCSC(=O)CC(=O)[O-].[H+]>>CCCCC/C=C\C/C=C\CCCCCCCC(=O)CC(=O)SCCNC(=O)CCNC(=O)[C@H](O)C(C)(C)COP(=O)([O-])OP(=O)([O-])OC[C@H]1O[C@@H](N2C=NC3=C2N=CN=C3N)[C@H](O)[C@@H]1OP(=O)([O-])[O-].O=C=O.CC(C)(COP(=O)([O-])OP(=O)([O-])OC[C@H]1O[C@@H](N2C=NC3=C2N=CN=C3N)[C@H](O)[C@@H]1OP(=O)([O-])[O-])[C@@H](O)C(=O)NCCC(=O)NCCS
Status: approved, chemically balanced.

Enzymes curated in Swiss-Prot (20 proteins, 11 organisms):
- Homo sapiens (Human): ELOVL7, Very long chain fatty acid elongase 7 (A1L3X0; physiological direction left-to-right; experimental; PMID:20937905, PMID:21959040); ELOVL6, Very long chain fatty acid elongase 6 (Q9H5J4; physiological direction left-to-right; experimental; PMID:20937905); ELOVL3, Very long chain fatty acid elongase 3 (Q9HB03; physiological direction left-to-right; experimental; PMID:20937905); ELOVL5, Very long chain fatty acid elongase 5 (Q9NYP7; physiological direction left-to-right; experimental; PMID:20937905)
- Mus musculus (Mouse): Elovl3, Very long chain fatty acid elongase 3 (O35949; physiological direction left-to-right; by similarity); Elovl5, Very long chain fatty acid elongase 5 (Q8BHI7; physiological direction left-to-right; experimental; PMID:24184513); Elovl6, Very long chain fatty acid elongase 6 (Q920L5; physiological direction left-to-right; by similarity); Elovl7, Very long chain fatty acid elongase 7 (Q9D2Y9; physiological direction left-to-right; by similarity)
- Bos taurus (Bovine): ELOVL7, Very long chain fatty acid elongase 7 (A0JNC4; physiological direction left-to-right; by similarity); ELOVL5, Very long chain fatty acid elongase 5 (Q2KJD9; physiological direction left-to-right; by similarity)
- Danio rerio (Zebrafish) (Brachydanio rerio): elovl6, Very long chain fatty acid elongase 6 (Q6PC64; physiological direction left-to-right; by similarity)
- Gallus gallus (Chicken): ELOVL6, Very long chain fatty acid elongase 6 (Q5ZJR8; physiological direction left-to-right; by similarity)
- Macaca fascicularis (Crab-eating macaque) (Cynomolgus monkey): ELOVL5, Very long chain fatty acid elongase 5 (Q4R516; physiological direction left-to-right; by similarity)
- Pongo abelii (Sumatran orangutan) (Pongo pygmaeus abelii): ELOVL5, Very long chain fatty acid elongase 5 (Q5RFL5; physiological direction left-to-right; by similarity)
- Rattus norvegicus (Rat): Elovl7, Very long chain fatty acid elongase 7 (D4ADY9; physiological direction left-to-right; by similarity); Elovl6, Very long chain fatty acid elongase 6 (Q920L6; physiological direction left-to-right; by similarity); Elovl5, Very long chain fatty acid elongase 5 (Q920L7; physiological direction left-to-right; by similarity)
- Tachysurus fulvidraco (Yellow catfish) (Pimelodus fulvidraco): ELOVL5, Very long chain fatty acid elongase 5 (A0A0C5PHQ7; physiological direction left-to-right; by similarity)
- Xenopus laevis (African clawed frog): elovl5, Very long chain fatty acid elongase 5 (Q32NI8; physiological direction left-to-right; by similarity)
- Xenopus tropicalis (Western clawed frog) (Silurana tropicalis): elovl5, Very long chain fatty acid elongase 5 (Q5M8U1; physiological direction left-to-right; by similarity)

Literature: PMID:20937905, PMID:23597093

These participants make up RHEA:36503: (9Z,12Z)-octadecadienoyl-CoA + malonyl-CoA + H(+) = (11Z,14Z)-3-oxoicosa-11,14-dienoyl-CoA + CO2 + CoA
Specific form of: a long-chain fatty acyl-CoA + malonyl-CoA + H(+) = a long-chain 3-oxo-fatty acyl-CoA + CO2 + CoA (RHEA:87635)
